BOLA2 (Homo sapiens): relations recorded in Comparative Toxicogenomics Database
Gene-to-gene relations here were derived automatically, often by joining two papers through a shared chemical. They need not mean that one gene acts on the other.

BOLA2 has its expression controlled by FGF2 [PMID 37664457].
BOLA2 has its state changed by OGA.
BOLA2 is affected by 4,4'-sulfonyldiphenol [PMID 31601247]; aflatoxin B1 [PMID 27153756]; all-trans-retinoic acid [PMID 23724009]; amiodarone [PMID 19774075]; benzo[a]pyrene [PMID 27901495]; bisphenol A [PMID 31601247]; doxorubicin [PMID 29803840]; enzyme inhibitor [PMID 23301498]; ethylparaben [PMID 37690743]; hydrogen peroxide [PMID 21179406]; ivermectin [PMID 32959892]; ribonucleotide; sodium arsenite [PMID 33939924]; thimerosal [PMID 27188386]; valproic acid [PMID 29154799]; zoledronic acid [PMID 24714768].
BOLA2 is in a complex with CAPRIN1.